Reaction class: C1y-C8y:*-*:C1y+C2x+C6a-C8y+C8x+C6a; C1y-C8y:*-*:C1y+C2x+C6a-C8y+C8x+C6a
KEGG reaction class RC01883 (atom-type changes at the reaction centre, the different atoms and the matched atoms)

Substrate-product pairs
Phthalate / 1,2-Dihydrophthalic acid

Reactions
1,2-Dihydrophthalic acid + NAD+ <=> Phthalate + NADH + H+ (R07703)

Pathways
Polycyclic aromatic hydrocarbon degradation (rn00624)
Microbial metabolism in diverse environments (rn01120)

Orthologs
cis-1,2-dihydrobenzene-1,2-diol/chlorobenzene dihydrodiol dehydrogenase [EC:1.3.1.19 1.3.1.119] (K16269)
